OLA1 (Obg-like ATPase 1)
Signalling relations curated in SPIKE. Organism: Homo sapiens.

Upstream: MYC activates (+) OLA1 by transcription regulation. MYC putative target genes [Zeller 2006, PMID 17093053]
Interacts with: PUF60 (IP) [PMID 17353931]; SGK1 (Y2H) [PMID 17145710, 17353931]; ASCC2 (Y2H) [PMID 16169070, 17145710]; PRMT5 (Y2H) [PMID 16169070, 17145710]; BCL6 (Y2H) [PMID 17145710]; GPRC5C (Y2H) [PMID 17145710, 17353931]